RHEA:89475: bromoethane + H2O = ethanol + bromide + H(+)

Participants:
- bromoethane: CHEBI:47232; formula C2H5Br, charge 0
- H2O [water]: CHEBI:15377; formula H2O, charge 0; SMILES O
- ethanol: CHEBI:16236; formula C2H6O, charge 0; SMILES CCO
- bromide: CHEBI:15858; formula Br, charge -1; SMILES [Br-]
- H(+) [hydron]: CHEBI:15378; formula H, charge 1; SMILES [H+]
Status: approved, chemically balanced.
Specific form of: 1-haloalkane + H2O = a halide anion + a primary alcohol + H(+) (RHEA:19081)

Literature: PMID:4019411
